N(6),N(6)-dimethyl-L-lysyl-[protein] + 2-oxoglutarate + O2 = N(6)-methyl-L-lysyl-[protein] + formaldehyde + succinate + CO2
Rhea reaction RHEA:61948

Participants:
- N(6),N(6)-dimethyl-L-lysyl-[protein]: GENERIC:13827; reactive part N(6),N(6)-dimethyl-L-lysine residue (CHEBI:61976)
- 2-oxoglutarate [2-oxoglutarate(2−)]: CHEBI:16810; formula C5H4O5, charge -2; SMILES O=C([O-])CCC(=O)C(=O)[O-]
- O2 [dioxygen]: CHEBI:15379; formula O2, charge 0; SMILES O=O
- N(6)-methyl-L-lysyl-[protein]: GENERIC:13053; reactive part N(6)-methyl-L-lysine residue (CHEBI:61929)
- formaldehyde: CHEBI:16842; formula CH2O, charge 0; SMILES C=O
- succinate [succinate(2−)]: CHEBI:30031; formula C4H4O4, charge -2; SMILES O=C([O-])CCC(=O)[O-]
- CO2 [carbon dioxide]: CHEBI:16526; formula CO2, charge 0; SMILES O=C=O
Reaction SMILES (left to right): *N[C@@H](CCCC[NH+](C)C)C(*)=O.O=C([O-])CCC(=O)C(=O)[O-].O=O>>*N[C@@H](CCCC[NH2+]C)C(*)=O.[H]C([H])=O.O=C([O-])CCC(=O)[O-].O=C=O
Status: approved, chemically balanced.
Cross-references: KEGG R09510
General form of 4 reaction(s):
- N(6),N(6)-dimethyl-L-lysyl(36)-[histone H3] + 2-oxoglutarate + O2 = N(6)-methyl-L-lysyl(36)-[histone H3] + formaldehyde + succinate + CO2 (RHEA:21788)
- N(6),N(6)-dimethyl-L-lysyl(9)-[histone H3] + 2-oxoglutarate + O2 = N(6)-methyl-L-lysyl(9)-[histone H3] + formaldehyde + succinate + CO2 (RHEA:60192)
- N(6),N(6)-dimethyl-L-lysyl(4)-[histone H3] + 2-oxoglutarate + O2 = N(6)-methyl-L-lysyl(4)-[histone H3] + formaldehyde + succinate + CO2 (RHEA:60216)
- N(6),N(6)-dimethyl-L-lysyl(27)-[histone H3] + 2-oxoglutarate + O2 = N(6)-methyl-L-lysyl(27)-[histone H3] + formaldehyde + succinate + CO2 (RHEA:60232)
